Caption: FXR regulation of hepatic glucose metabolism. FXR signaling phosphorylates and inhibits glycogen synthase kinase 3β (GSK3β), which is an inhibitor of glycogen synthase activity. This results in stimulating glycogenesis. The FXR/SHP pathway inhibits PEPCK and glucose 6-phosphatase (G6Pase) to inhibit gluconeogenesis. This results in increasing glucose tolerance and insulin sensitivity.
Paper: Bile Acid Metabolism and Signaling. John Y. L. Chiang. Compr Physiol. ;3(3):1191-1212. PMC4422175, F9
Pathway figure: FXR regulation of hepatic glucose metabolism
